Organism: Pseudomonas aeruginosa PAO1
Location: Cytoplasmic Membrane
Specific function: serine-type endopeptidase activity

Protein: hypothetical protein (PA3086)